Pathway figure: Synaptic microRNAs in Alzheimer’s disease
Paper: The Role of Synaptic microRNAs in Alzheimer’s disease. Subodh Kumar, et al. Biochim Biophys Acta Mol Basis Dis. ;1866(12):165937-165937. PMC7680400, F4
Text mining of the figure suggests these Homo sapiens genes: MIR485, SV2A, VAMP2, SNAP25, STX1A, SYT1, PTPN1, SIRT1, EPHB2, NRP2, NRN1
Text mining of the figure suggests these Mus musculus genes: Mir485, Sv2a, Vamp2, Snap25, Stx1a, Syt1, Ad, Ptpn1, Sirt1, Ephb2, Nrp2, Nrn1

Caption: A working model of synaptic miRNAs: miRNAs localized in dendrites and axon terminals could modulate the expression of local mRNAs and proteins. Positive and negative regulation of synaptic proteins by local miRNAs at synapse could alter synaptic function. Neurons not affected by AD (healthy neuron) showed a balanced miRNAs levels, normal synaptic activity, and synaptic neurotransmission. Brain-specific miR-124 and 128 showed the positive modulation of synaptic activity via CA-AMPARs and ERK2 pathway. On the other hand in AD state, the deregulation of the brain-specific miRNAs (miR-124, miR-34c and miR-132) and other miR-485, miR-153, miR-30b, miR-188-5p, miR-132, miR-101b, miR-181a and miR-574 negatively modulate the synaptic activity via suppression of their target genes. The suppression of synaptic and other proteins leads to impaired synaptic activity and neurotransmission.
